Pathway: lipopolysaccharide biosynthesis
Organism: Chlorobium luteolum (strain DSM 273 / BCRC 81028 / 2530) (Pelodictyon luteolum)

Class: Bacterial outer membrane biogenesis

Member: 3-deoxy-manno-octulosonate cytidylyltransferase, gene kdsB (Plut_0339), UniProt Q3B604, EC 2.7.7.38
  3-deoxy-alpha-D-manno-oct-2-ulosonate + CTP = CMP-3-deoxy-beta-D-manno-octulosonate + diphosphate [RHEA:23448]
  Location: Cytoplasm
  Function: Activates KDO (a required 8-carbon sugar) for incorporation into bacterial lipopolysaccharide in Gram-negative bacteria.
  Evidence for the pathway: by sequence model
